active-TNF (cpd28371) in ModelSEED biochemistry

Synonyms: an active TNF-alpha; an active tumor necrosis factor alpha

MetaCyc active-TNF

Formed in:
- TNF-alpha <=> active-TNF (rxn18159, EC 3.4.24.86)
- H2O + TNF-alpha <=> active-TNF + Peptides-holder (rxn43024, EC 3.4.24.86)